Pathway figure: Proposed biogenetic pathway for stylissazoles A-C (69A-C)
Paper: Biosynthesis, Asymmetric Synthesis, and Pharmacology Including Cellular Targets of the Pyrrole-2-Aminoimidazole Marine Alkaloids. Ali Al-Mourabit, et al. Nat Prod Rep. ;28(7):1229-1260. PMC5596510, S14
